# TPP regulon

Organism: Oceanicola batsensis HTCC2597
Source: RegPrecise 3
Regulator type: RNA regulatory element
Size: 18 genes in 4 operons
Method: comparative genomics reconstruction; positions are relative to the first gene's start codon

Regulated operons:
- PF00293-thiD. Element: GCCCCTCACCTAGGG... at -152 (score 63.7). Genes: PF00293 (OB2597_18032): ADP-ribose pyrophosphatase (EC 3.6.1.13); thiD (OB2597_18027): Phosphomethylpyrimidine kinase (EC 2.7.4.7).
- thiB-thiP-thiQ. Element: GCGCCACCTCGGGGT... at -147 (score 63.7). Genes: thiB (OB2597_14229): Thiamin ABC transporter, substrate-binding component; thiP (OB2597_14234): Thiamin ABC transporter, transmembrane component; thiQ (OB2597_14239): Thiamin ABC transporter, ATPase component / Thiamine transport ATP-binding protein thiQ.
- thiD-thiO-thiS-thiG-thiE-thiF-thiY-tenA-thiZ-thiX. Element: GCAGAATCCGTTGGG... at -172 (score 70.8). Genes: thiD (OB2597_02767): Phosphomethylpyrimidine kinase (EC 2.7.4.7); thiO (OB2597_02762): Glycine oxidase ThiO (EC 1.4.3.19); thiS (OB2597_02757): Sulfur carrier protein ThiS; thiG (OB2597_02752): Thiazole biosynthesis protein ThiG; thiE (OB2597_02747): Thiamin-phosphate pyrophosphorylase (EC 2.5.1.3); thiF (OB2597_02742): Thiamine biosynthesis protein ThiF; thiY (OB2597_02737): Hydroxymethylpyrimidine ABC transporter, substrate-binding component; tenA (OB2597_02732): Thiaminase II (EC 3.5.99.2); thiZ (OB2597_02727): Hydroxymethylpyrimidine ABC transporter, ATPase component; thiX (OB2597_02722): Hydroxymethylpyrimidine ABC transporter, transmembrane component.
- thiC-thiM-thiE. Element: GCACTCACCCGGGGG... at -260 (score 67.3). Genes: thiC (OB2597_18012): Thiamin biosynthesis protein ThiC; thiM (OB2597_18017): Hydroxyethylthiazole kinase (EC 2.7.1.50); thiE (OB2597_18022): Thiamin-phosphate pyrophosphorylase (EC 2.5.1.3).

Biological process: Thiamine biosynthesis
Effector: Thiamine pyrophosphate
Regulator family: RF00059
Regulog: TPP - Rhodobacterales
